protectin biosynthesis

Organisms with evidence: Homo sapiens
Source: MetaCyc
The source copy stores no step order; order and directions below are inferred from shared metabolites.

Identifier: PWY-8357
Pathway class: Specialized Pro-resolving Mediators Biosynthesis
Expected taxonomic range: Vertebrata

Steps:
1. a [glycerolipid]-(4Z,7Z,10Z,13Z,16Z,19Z)-docosahexaenoate + H2O => (4Z,7Z,10Z,13Z,16Z,19Z)-docosahexaenoate + a glycerolipid + H+ (EC 3.1.1.4; RXN-16138)
   no enzyme is linked to this step in the database
2. (4Z,7Z,10Z,13Z,16Z,19Z)-docosahexaenoate + oxygen => 17S-hydroperoxydocosahexaenoate (EC 1.13.11.33; RXN66-510)
   enzyme: 17S-H(p)DHA synthase [Homo sapiens], encoded by ALOX15 (P16050); located in plasma membrane (sensu Animalia)
3. 17S-hydroperoxydocosahexaenoate => (16S,17S)-epoxy-protectin + H2O (EC 1.13.11.33; RXN-23005)
   enzyme: (17S)-HpDHA hydrolase, gene not recorded
4. (16S,17S)-epoxy-protectin + H2O => protectin D1 (RXN-23024)
   no enzyme is linked to this step in the database
5. 17S-hydroperoxydocosahexaenoate + oxygen => (10S,17S)-diHpDHA (EC 1.13.11.33; RXN-23029)
   enzyme: (17S)-HpDHA (10S)-lipoxygenase, gene not recorded
   follows step 2
6. (10S,17S)-diHpDHA + 4 glutathione => protectin DX + 2 glutathione disulfide + 2 H2O (EC 1.11.1.12; RXN-23030)
   enzyme: phospholipid-hydroperoxide glutathione peroxidase GPX4, gene not recorded

Genes (1): ALOX15
